LacR regulon
Lactobacillus helveticus DPC 4571, RegPrecise 3

Biological process: Lactose utilization
Effector: Lactose
Regulator family: LacI
Regulator locus tag: lhv_1547
Regulog: LacR - Lactobacillaceae
Regulator type: Transcription factor
Regulation mode: repressor
Size: 1 genes in 1 operons
Method: comparative genomics reconstruction; positions are relative to the first gene's start codon

Regulated operons:
- lacR. Site: GGAATTTAGTAAATATT at -64 (score 5.3). Genes: lacR (lhv_1547): Lactose utilization transcriptional regulator, LacI family.
